# putative monooxygenase
KEGG ortholog K14673
Symbol: whiEII

Functional classification
KEGG Orthology (KO) > Brite Hierarchies > Protein families: metabolism > Polyketide biosynthesis proteins
Polyketide biosynthesis proteins > Polyketide tailoring proteins > Oxygenase

References
Yu TW and Hopwood DA. Ectopic expression of the Streptomyces coelicolor whiE genes for polyketide spore pigment synthesis and their interaction with the act genes for actinorhodin biosynthesis. Microbiology 141 ( Pt 11):2779-91 (1995) PMID:8535506
Funa N et al. A novel quinone-forming monooxygenase family involved in modification of aromatic polyketides. J Biol Chem 280:14514-23 (2005) PMID:15701630
